Pathway figure: Proposed role of AADA in the glycerol-3-phosphate pathway and its effect on hepatic lipid metabolism
Paper: Arylacetamide deacetylase attenuates fatty-acid-induced triacylglycerol accumulation in rat hepatoma cells. Vivien Lo, et al. J Lipid Res. 2010 Feb;51(2):368-377. PMC2803239, Fig. 7

Caption: Proposed role of AADA in the glycerol-3-phosphate pathway and its effect on hepatic lipid metabolism. TG is synthesized within the ER lipid bilayer by the enzyme of the glycerol-3-phosphate (also termed Kennedy) pathway. AADA hydrolyzes newly synthesized DG and provides fatty acids for β-oxidation in mitochondria (Mito). The result of AADA-mediated DG hydrolysis is the decreased amount of substrate for TG synthesis for cytoplasmic storage droplet formation and for VLDL assembly. AGPAT, 1-acylglycerol-3-phosphate acyltransferase; G-3-P, glycerol-3-phosphate; GPAT, glycerol-3-phosphate acyltransferase; LPA, lysophosphatidic acid; PA, phosphatidic acid; PAPH, phosphatidic acid phosphohydrolase.
